References for The Membrane Potential-dissipating Orphan 10 Toxin, (OrtT) Family (TC 1.C.130)
============================================================

Cheng, H.Y., V.W. Soo, S. Islam, M.J. McAnulty, M.J. Benedik, and T.K. Wood. (2014). Toxin GhoT of the GhoT/GhoS toxin/antitoxin system damages the cell membrane to reduce adenosine triphosphate and to reduce growth under stress. Environ Microbiol 16: 1741-1754.
Islam, S., M.J. Benedik, and T.K. Wood. (2015). Orphan toxin OrtT (YdcX) of Escherichia coli reduces growth during the stringent response. Toxins (Basel) 7: 299-321.
Jones, A.M., P. Virtanen, D. Hammarlöf, W.J. Allen, I. Collinson, C.S. Hayes, D.A. Low, and S. Koskiniemi. (2021). Genetic Evidence for SecY Translocon-Mediated Import of Two Contact-Dependent Growth Inhibition (CDI) Toxins. mBio 12:.
Wang, X., D.M. Lord, H.Y. Cheng, D.O. Osbourne, S.H. Hong, V. Sanchez-Torres, C. Quiroga, K. Zheng, T. Herrmann, W. Peti, M.J. Benedik, R. Page, and T.K. Wood. (2012). A new type V toxin-antitoxin system where mRNA for toxin GhoT is cleaved by antitoxin GhoS. Nat Chem Biol 8: 855-861.